SynGO synapse annotation of Drd3
GO-CAM causal activity model. Organism: Mus musculus.
Rationale: Activation of D2/D3 autoreceptors does not regulate dopamine release, but modulates the inhibitory effect of cocaine on dopamine reuptake. Fig.1: "Global autoreceptor blockade enhances cocaine's ability to inhibit dopamine uptake at the dopamine transporter" - "Following bath application of cocaine, we found that cocaine-induced increases in apparent Km for DA uptake were greater in the presence of raclopride than in control slices which were run under raclopride-free bath conditions (Figure 1C)" Fig.3: "D3, but not D2, autoreceptor blockade increases the ability of cocaine to inhibit dopamine uptake" - "Using the D2-receptor selective antagonist, L-741,626 (30 nM), and the D3-receptor selective antagonist, SB-277011-A (300 nM), we sought to determine whether the increase in cocaine potency that was observed in the presence of raclopride was mediated through DAT functional interactions with the D2 or D3 autoreceptor ... we found that cocaine-induced uptake inhibition was amplified in the presence of the D3-receptor selective antagonist, SB-277011-A (Figure 3E)". Experimental description: "Adult male and female C57BL/6J mice aged 9-12 weeks..."

Annotated activities:
1. activity of Drd3 [PMID 27393374]
   part of: regulation of neurotransmitter uptake (occurs in dopaminergic synapse (part of striatum)) [PMID 27393374]

Gene products: Drd3